Pathway: L-methionine biosynthesis via de novo pathway
Organism: Campylobacter jejuni subsp. doylei (strain ATCC BAA-1458 / RM4099 / 269.97)

Class: Amino-acid biosynthesis

Sub-pathway: L-methionine from L-homocysteine (MetE route)
Step 1 of 1: 5-methyltetrahydropteroyltriglutamate--homocysteine methyltransferase, gene metE (JJD26997_0528), UniProt A7H2H6, EC 2.1.1.14
  5-methyltetrahydropteroyltri-L-glutamate + L-homocysteine = tetrahydropteroyltri-L-glutamate + L-methionine [RHEA:21196]
  Cofactors: Zn(2+)
  Function: Catalyzes the transfer of a methyl group from 5-methyltetrahydrofolate to homocysteine resulting in methionine formation.
  Evidence for the pathway: by sequence model
